# INO4 regulon (part 1 of 2)

Organism: Saccharomyces cerevisiae S288c
Source: YEASTRACT+
Targets: 2449 genes: 1170 with DNA binding evidence, 1657 with expression evidence, 378 with both
Sign: positive means that the factor raises the gene's expression

lacZ - wt vs mutant promoter sequence (direct evidence; Grauslund 1999, PMID 10536147). Strain S288c. Condition: Medium 2% glucose. Genes positively regulated (1):
GUT1

EMSA (direct evidence; Su 2006, PMID 16544270). Strain S288c. Condition: minimal medium with glucose supplemented and inositol. Genes bound (1):
CRD1

Chip-on-chip (direct evidence; Ernst 2007, PMID 17224918). Strain S288c. Condition: SCD medium. Genes bound (16):
ELO2, ENA5, MDJ1, COG7, CHO2, GPI1, CCH1, YHR033W, GUT2, TCD2, NIT3, LUG1, SAP30, RHO2, EOS1, PFA4

Chip-on-chip (direct evidence; Ernst 2007, PMID 17224918). Strain S288c. Genes bound (1):
MOG1

ChIP (direct evidence; Shetty 2010, PMID 20935143). Strain S288c. Condition: Without Inositol and Cholin. Genes bound (1):
INO1

ChIP (direct evidence; He 2012, PMID 22182244). Strain S288c. Condition: high phosphate medium no inositol and choline (10 mM inositol for auxotrophies). Genes bound (1):
PHO5

ChIP-exo (direct evidence; Rossi 2021, PMID 33692541). Strain BY4741. Condition: YPD medium, 25.C. Genes bound (31):
EHT1, SWI5, EKI1, YDR274C, TLD1, YDR278C, ITR1, SEC20, YEF1, UTR2, HNM1, CHO2, UTP9, INO1, ADO1, RSM7, YJR115W, LOT5, FAS1, NAT4, MOT3, CPT1, NRK1, ACC1, TIM23,
FAA1, SSO1, FAS2, CDS1, RKM3, DGR1

Chip-on-chip (direct evidence; Lee 2002, PMID 12399584). Strain S288c. Condition: YPD medium; mid-log phase. Genes bound (80):
YBR144C, SNT1, GIT1, ARF2, THI3, KNH1, TPI1, SAC6, SWI5, EKI1, DON1, YDR274C, YDR278C, HXT6, HXT3, ATO3, ITR1, SEC20, YEF1, CHO1, ZRG8, SAH1, MET6, STR3, ARO5,
BRP1, PTI1, CHO2, KEL2, SSF1, CIA2, EPT1, SET2, INO1, YAK1, YJL118W, SOD1, ADO1, YJR128W, LOT5, FAS1, SMF3, USB1, RCK2, NIT3, NAT4, ADH3, YMR084W, YMR135W-A, RTP1,
ATM1, YNL179C, YNL174W, PSD1, CPT1, LEU4, POL1, EOS1, LAP2, ACC1, HXT11, PLB3, WTM2, COT1, TYE7, SSO1, FAS2, CMR3, AXL1, ACS1, SRO77, CDS1, RKM3, NRG2, UBC4,
AAC3, UBX6, HXT12, YNCD0021C, YNCP0011C

Chip-on-chip (direct evidence; Harbison 2004, PMID 15343339). Strain S288c. Condition: YPD medium; mid-log phase. Genes bound (37):
TPI1, SAC6, SWI5, EKI1, YDR278C, HXT3, ITR1, UTR2, CHO1, ZRG8, YER034W, SAH1, CDC20, CHO2, KEL2, EPT1, SET2, ERG20, SOD1, ADO1, FAS1, YMR084W, NOP13, YNL171C, PSD1,
YIP3, ACC1, TIM23, FAA1, FAS2, CMR3, ACS1, FLC2, SRO77, CDS1, RKM3, UBX6

Chip-on-chip (direct evidence; Workman 2006, PMID 16709784). Strain S288c. Genes bound (562):
TDA8, YAL064W, VID24, SND3, SUP45, ADH5, RIB7, POP7, PEX32, UMP1, SWD3, EHT1, MET8, YBP1, ATG12, PEX34, KAR4, SPB1, KTA1, GBP2, PGS1, YCL002C, RER1, RPS14A, BPH1,
ELO2, PHO87, PWP2, TUP1, CSM1, MSH3, CDC39, OCA4, HMRA2, GIT1, AAD4, RPL35B, CDC48, PHO2, NSE4, THI3, KNH1, RPL4B, TPI1, DET1, OCA6, DOS2, ARX1, STE5, INO2,
YDR124W, ARO1, SAC6, YDR131C, MRX16, SWI5, EKI1, STB3, ATC1, UPC2, RKM4, TLD1, MTH1, RNH202, DPP1, ZIP1, MGP12, INM2, SUR2, SSF2, RAD34, PEP7, YDR341C, HXT6, HXT3,
DXO1, CTS2, PHO92, BCS1, ARH1, LSM6, RGA2, ATO3, EFT2, IAT4, SHE9, PDR15, TRS120, DFM1, RRP17, YDR415C, SYF1, DYN2, SNX41, YHP1, PPN1, TOM1, SPP41, TLG1, SDC1,
PKH1, IZH1, VPS3, PUF6, ITR1, SEC20, LCD1, LPP1, EMI1, FPR2, KRE28, YEL073C, RMD6, DSF1, UTR2, RAD23, VAB2, YEA4, TMA20, PRP22, CHO1, YPT31, FIR1, ZRG8, YER034W,
SAH1, ERG28, TPA1, PIC2, FCY2, MOT2, RNR1, MRX1, MET6, IES5, GLC7, MDJ1, HSP12, LOC1, MIC19, DCV1, HXK1, IRC7, VEL1, ZRT1, EMC4, STR3, YGL176C, ROK1, PCL10,
MET13, CDC20, SNF4, HNM1, COG7, EAT1, YGR016W, KSS1, FMP48, PRP38, PIL1, NNF2, ESP1, TEL2, PPT1, YGR126W, YGR127W, YGR130C, FHN1, PRE9, CCM1, GTO1, CYS4, PTI1, CHO2,
TRS65, PEX35, PUS6, PSD2, ATF2, PBP1, CRH1, FYV8, ELP2, GPI1, CCH1, PHO81, YHB1, MIC26, KEL2, PFK1, RIE1, NOP19, PUP2, ENO1, RAD2, TNA1, YGR272C, NPR3, OPI1,
STE20, OSH7, STP2, ERG11, ARD1, SPO13, DAP2, PIH1, NEL1, FSH1, HTD2, KSP1, SAM35, HXT1, HXT5, GRE3, DMA1, COX23, LSM12, CIA2, EPT1, FUR1, SPL2, ARO9, SPO16,
RTT107, LAM1, LIN1, REC104, ATG7, OYE2, PPX1, SMN1, GUT2, REV7, RPI1, RHO3, XBP1, SGA1, FMC1, FYV10, YIL055C, GPP1, SYG1, MET30, NOT3, PRM2, CST6, CKA1, HIS6,
FAF1, PDR11, TIR3, URM1, GTT1, YIR042C, ECM25, SET2, ERG20, JJJ2, INO1, SNA3, DAS1, RPA34, SFH5, YAK1, RPB4, PHO86, PET130, SUI2, MHO1, SPC1, KCH1, OPI3, MOG1,
VPS25, URA8, SOD1, ADO1, CPA2, YMR1, ILM1, IBA57, RSF2, XPT1, FRE2, COS9, FAS1, COY1, EBP2, GPM1, DBR1, PMU1, CAB3, RRP14, TEF4, DHR2, NUP100, NUP120, NFU1,
PTM1, URB1, ECM9, RSC4, FLO10, AYT1, DPS1, BPT1, SMF3, SPT8, ERG3, MEF1, EMP70, REA1, REX3, YLR108C, AHP1, CCW12, HOG1, ACE2, USB1, CKI1, UPS2, DPH5, TAG1,
RSA3, YEF3, CQD2, YLR278C, ECI1, NNT1, YLR287C, STT4, UBC12, NIT3, LUG1, RPS22B, ELO3, IKI3, SWC7, VAC14, COX8, YLR415C, VPS36, RIF2, FMP27, YML131W, WAR1, YML018C, PSP2,
TRM12, VRL1, MVP1, ANY1, FAR8, RSF1, TVP18, ABF2, YMR084W, EPO1, STO1, ERG29, GID8, GAT2, HSC82, YMR187C, RPL36A, ICY1, TRS130, ESC1, DFG5, RNT1, PET111, TRM732, SAP30,
RIT1, ATM1, YMR317W, EMW1, RFA2, MCK1, MRPS18, SIP3, FOL1, VPS75, NAR1, LAP3, KEX2, CSL4, CNM67, GCR2, RHO5, RPS3, NOP13, PSD1, FMP41, YNL146W, AAH1, FYV6, KRE33,
TOM22, CPT1, NRK1, TEP1, MRP35, LEU4, MET4, AVT4, RHO2, EOS1, APJ1, MKS1, SUN4, YIP3, HEF3, IDP3, ACC1, TIM23, MPP6, HOL1, YNR066C, TRM11, MCH4, RRI2, INO4,
YOL107W, ATG34, MDM38, YOL024W, IFM1, YOL013W-A, RCL1, PFA4, UTP23, ROD1, HSP10, SFM1, WHI2, IRC23, CMR2, ARF3, TRS33, IAH1, RGA1, ATG40, PDR5, GSP2, YOR186W, THI72, GEP3,
NOC2, WTM1, RPL33B, HNT3, HUA2, RDL1, MPD1, YOR289W, TIM18, MUM3, SPS4, SFG1, COT1, FAA1, HSH49, RPA43, RPA190, TYE7, MSC6, GDS1, PDE2, PLC1, HFI1, SSO1, FAS2,
AFT2, MF(ALPHA)1, CBC2, TRE1, SPT14, SVS1, AIM44, TGS1, KIP2, TAF14, TFB2, SSU1, ELP3, SEC16, YPL071C, MUK1, YPL068C, LCL1, SSN3, RQC2, CHL1, REC8, CMR3, YOP1, GLN1,
VMA13, NOT5, LTP1, YTH1, RPN7, RPC40, DBF20, MRD1, PIS1, RGC1, THI22, AXL1, CTR1, RRP9, SGV1, BSP1, OPT2, YPR196W, ACS1, FLC2, CYC3, CDC19, SAW1, SRO77, ATG8,
AST1, CMC2, IAI11, TOD6, ECM13, APN2, ECM15, DSF2, YPK3, CDS1, RKM3, FAT1, REG2, UBC4, TEC1, YBR085C-A, IST2, RFC5, GWT1, BNA3, UBX6, YDR169C-A, YGL007C-A, YGL006W-A, LSO2,
YGR240C-A, YHR007C-A, YIL046W-A, CMI7, HSK3, CMC4, AMK1, DGR1, YNL042W-B, MCO10, YOR316C-A, YJL047C-A

Chip-on-chip (direct evidence; Ernst 2007, PMID 17224918). Strain S288c. Condition: SCD medium + amino acid starvation. Genes bound (94):
YBR144C, ADH5, PWP2, RPL35B, CDC48, HNT1, YDL124W, THI3, SWI5, EKI1, YDR274C, TLD1, HXT3, LRS4, ITR1, YEL073C, UTR2, CHO1, YPT31, FIR1, ZRG8, YER034W, SAH1, YER091C-A, IES5,
STR3, CDC20, HNM1, CCM1, FYV8, ADE3, KEL2, RIE1, EPT1, RHO3, SGA1, YJL211C, CBP1, SET2, ERG20, INO1, YJL152W, YJL119C, PHO86, MPP10, MHO1, OPI3, RSF2, XPT1, FAS1,
YKL033W-A, YLR108C, AHP1, USB1, CKI1, CQD2, YLR415C, YLR416C, VPS36, WAR1, ANY1, FAR8, RSF1, YMR084W, GID8, GAT2, HSC82, VPS75, RPS3, NOP13, YNL171C, PSD1, CPT1, NRK1, YIP3,
YNL043C, INO4, YOL107W, MDM38, RPL33B, IRC13, FAA1, ATG41, FAS2, YOP1, LTP1, SRO77, CDS1, RKM3, REG2, TEC1, YBR085C-A, GWT1, UBX6

ChIP-seq (direct evidence; Zhu 2015, PMID 26245832). Strain S288c. Condition: YPA. Genes bound (203):
YCR043C, YIH1, GIT1, HO, RPL35B, CDC48, THI3, KNH1, TPI1, IPT1, SNF11, SED1, INO2, YDR124W, SAC6, CCW22, SWI5, EKI1, UPC2, ADR1, TLD1, HXT6, ATO3, EFT2, PDR15,
YHP1, PPN1, FPR2, POL5, IRC22, MNN1, ZRG8, YER034W, MET6, IES5, PET122, BUR6, RTF1, STR3, MET13, CDC20, PYC1, GSC2, YGR050C, ART5, PDC6, CTT1, PPT1, ASN2, VSB1,
YGR130C, FHN1, CBF2, RPL24B, GPC1, CCM1, PSD2, KEL2, PUP2, ENO1, PXR1, YOR1, YHL041W, GOS1, OSH7, YHR033W, TRM5, KSP1, SAM35, RPI1, RHO3, XBP1, RGI2, VHR1, SYG1,
YIR020C, MRS1, SET2, ERG20, YAK1, IME1, RPL43B, VPS25, URA8, SOD1, ADO1, RSF2, XPT1, SRY1, JEN1, CWP1, ECM9, TPO1, MLH2, MEF1, YLR108C, AHP1, USB1, CKI1, UPS2,
THI7, YEF3, CQD2, YLR278C, YHC1, NIT3, LUG1, DIF1, CAR2, VMA6, RPL6B, YML089C, UFO1, HMG1, MRPL39, GIS4, TRM12, PLB1, ADI1, ANY1, ERG5, FAR8, RSF1, NAT4, GID8,
GAT2, HSC82, ICY1, COA6, FAA4, GAS1, MCK1, MRPS18, VPS75, YNL179C, RPS3, NOP13, PSD1, NSG2, CUZ1, ALF1, MPF1, AVT4, EOS1, YIP3, PBI2, TIM23, INO4, YOL107W, MDM38,
HTZ1, PLB3, RCL1, PFA4, HSP10, HMS1, NRT1, ATG40, PDR5, GAC1, SYC1, WTM1, OSW1, FAA1, TYE7, PUT4, MSC6, GDS1, HFI1, ATG41, SSO1, MF(ALPHA)1, SSU1, EGD1, PMA2,
RQC2, CHL1, CMR3, GLN1, VMA13, CUR1, AAR2, YBL055C, RKM3, REG2, NRG2, TIP1, UBC4, GWT1, UBX6, YGL007C-A, YGL006W-A, LSO2, YIL046W-A, YML054C-A, CMC4, YNL042W-B, MCO10, YOR032W-A, YOR072W-B,
YOR316C-A, SPO24, NAG1

ChIP-exo (direct evidence; Bergenholm 2018, PMID 30073202). Strain CEN.PK 113-5D. Condition: Steady state aerobic chemostat cultivation at 30 .C in glucose-limited minimal medium containing vitamins and trace metals and maintained at pH 5.0. Genes bound (520):
CYC8, RAD16, AMN1, EHT1, RPL21A, COS111, HIS4, FRM2, AGP1, KCC4, PGS1, YCR006C, ADY2, ADP1, PGK1, PMP1, PWP2, TAH1, YCR064C, BUD31, HCM1, GIT1, YCR101C, PAU3, RPL35B,
CDC48, HNT1, YDL124W, THI3, RXT3, RPL31A, KNH1, STP4, SIT4, BSC1, YDR008C, GAL3, ENA1, RSM10, TPI1, IPT1, SNF11, GIS1, INO2, YDR124W, SAC6, CCW22, SWI5, EKI1, EBS1,
UME6, MSS4, UPC2, ADR1, VHS1, TLD1, PMP3, SUR2, GIC2, SSF2, HXT7, HXT6, ATO3, EFT2, PDR15, UTP6, RPS18A, YHP1, PPN1, ITR1, SEC20, SAM2, GNP1, SMT3, SNA2,
HXT13, PRB1, GLY1, IES6, UTR2, PMP2, GTT3, GCN4, MIT1, MNN1, AFG3, SPC25, ISC1, CHO1, YPT31, FIR1, ZRG8, EDC2, SAH1, ACA1, SPO73, GPP2, THO1, VHR2, PTP3,
DOT6, MET6, IES5, SLX8, RPL23B, YER137C, YER152C, OXA1, YER158C, YFL064C, YFL063W, EPL1, BUD27, FRS2, GAT1, GSY1, IGD1, RPL2A, QCR6, PHO4, CDC26, HXK1, TAD1, STR3, ATG1,
RAD54, SUT1, SOH1, MET13, MON1, RPS2, YGL118C, CDC20, HNM1, PYC1, SDS23, OLE1, RIM8, MIG1, GSC2, YGR050C, FMP48, YGR067C, PIL1, PDC6, CTT1, MEP1, YGR122W, PPT1, TPO2,
CBF2, RPL24B, GPC1, CHO2, RTS3, PSD2, ERG1, RNR4, PCT1, ADE3, PHO81, YHB1, KEL2, PUP2, ENO1, RAD2, TNA1, SCW4, PXR1, YOR1, BIO2, YHL041W, GUT1, YHL026C, SNF6,
RIM4, OPI1, STE20, MRP4, OSH7, ERG11, TDA3, RPL27A, ARG4, YHR033W, NEL1, FSH1, HTD2, DYS1, PCL5, KSP1, SAM35, HXT1, HXT5, GRE3, EPT1, YAP1801, MPC2, PRP8, ENO2,
ROF1, GND1, YHR214W, RPL16A, RPI1, RHO3, XBP1, SGA1, RSM25, RGI2, VHR1, YIL055C, GPP1, SYG1, MET30, BCY1, ULP2, RPL2B, ATG27, RPL17B, SET2, ERG20, CIS3, INO1, YJL150W,
RPB4, MRS3, YJL119C, PHO86, NCA3, ASF1, RNR2, MHO1, ANB1, CYC1, OPI3, HOC1, SOD1, ADO1, JHD2, ATP2, IBA57, RSF2, XPT1, RPS4A, HMS2, FAS1, CWP2, UBI4, YLL037W,
TPO1, IZH3, SMF3, SPT8, ERG3, GAL2, SUL2, YLR108C, AHP1, CCW12, YLR112W, HOG1, CKI1, SLS1, PUT1, UPS2, YLR171W, THI7, CQD2, YLR278C, PUT7, ATP14, YLR297W, ECM38, EXG1,
MET17, TMA10, RPS25B, KAP95, YLR349W, NIT3, LUG1, ILV5, ATG33, ARC18, ROM2, SEC61, CSR1, DUS3, YLR402W, RPL31B, GAG1, DIF1, CAR2, VMA6, RPL6B, PAU4, PHO84, GTR1, RPM2,
YML089C, UFO1, HMG1, TEM1, RPS1B, CYB2, YML009C-A, GIS4, TRM12, PLB1, ADI1, ANY1, ERG5, FAR8, RSF1, MSN2, ARA2, MCM1, MOT3, SDD2, RCO1, ISF1, ADH3, YMR084W, SPG4,
RPL15B, NCW1, GID8, GAT2, NDE1, HSC82, YMR194C-A, ICY1, CLN1, CUS1, YHM2, COA6, FAA4, SAP30, RSN1, ATM1, GAS1, YMR316C-A, YMR317W, SNO4, ERR3, YRF1-6, YNL337W, MCK1, MRPS18,
PCL1, MET2, VPS75, PDR16, CHS1, YNL179C, RPS3, NOP13, PSD1, PGA2, LSM7, MPF1, YNL134C, CPT1, NRK1, LEU4, MET4, AVT4, RHO2, EOS1, AQR1, POR1, YIP3, IDH1, NCE103,
HHT2, HHF2, PBI2, ACC1, TIM23, MDY2, ZEO1, INO4, NDJ1, PHM7, MAM3, GPD2, ARG1, DDR2, MDM38, HTZ1, PLB3, HSP10, AHC1, HST3, HMS1, RSB1, YOR062C, RPL3, CYT1,
YOR082C, LPX1, ECM3, RPS7A, RGS2, ATG40, PDR5, GAC1, MGM1, STE4, WTM1, RPL33B, IRC13, HRK1, PAC1, TPO4, MOD5, YOR302W, MCH5, COT1, FAA1, HSH49, YOR342C, TYE7, PUT4,
CIN1, MSC6, GDS1, ALD4, GDH1, AMF1, ATG41, FAS2, USV1, CUP9, OYE3, DAP1, YPL162C, FRK1, GIP3, ISU1, SSU1, RPS6A, YPL068C, RGL1, ALD6, SUR1, LCL1, EGD1, PMA2,
SKS1, RMI1, SWI1, CIP1, RQC2, CMR3, YOP1, APL4, CSR2, GLN1, YPR063C, ROX1, RGC1, CTR1, YPR148C, NCE102, SUE1, ACS1, FLC2, CLN3, CDC19, SSA1, EFB1, YAT1, SRO77,
COR1, ECM13, YBL029C-A, YBL029W, CDS1, RKM3, REG2, NRG2, TIP1, SLM4, ECM33, TEC1, YBR085C-A, UBX6, YBR196C-A, YER053C-A, YGL007C-A, LSO2, YIL046W-A, DPI8, RRT15, EMT5, YML100W-A, CMC4, YNL277W-A,
YNL054W-A, YOL166W-A, MCO10, YOR032W-A, YOR316C-A, SPO24, SNR3, SUP5, YGR161W-C, YNL054W-B, YNCL0044W, YNCN0006W, YNCP0011C, YNCG0033W, YNCE0005W, YNCO0008W, YNCG0018C, NAG1, RUF23, YER145C-A

ChIP-exo (direct evidence; Bergenholm 2018, PMID 30073202). Strain CEN.PK 113-5D. Condition: Steady state chemostat cultivation at 30 .C in oxygen- and glucose-limited minimal medium containing vitamins and trace metals and maintained at pH 5.0. Genes bound (472):
CYC8, RAD16, SUP45, ADH5, EHT1, RPS6B, PYC2, AAG1, PDI1, YCL042W, HIS4, FRM2, GBP2, PGS1, ADY2, ADP1, PGK1, PMP1, RPS14A, BPH1, ELO2, PWP2, TAH1, YCR064C, BUD31,
HCM1, MSH3, CDC39, GIT1, PAU3, RPL35B, CDC48, HNT1, YDL124W, THI3, MRK1, KNH1, BSC1, YDR008C, GAL3, TPI1, IPT1, SNF11, INO2, YDR124W, SAC6, SWI5, EKI1, STB3, EBS1,
UPC2, ADR1, TLD1, YDR278C, ATP5, BFR2, SSF2, HXT7, HXT6, PDR15, RPL12B, UTP6, RPS18A, YHP1, PPN1, ITR1, SEC20, SAM2, LPP1, GNP1, SMT3, SNA2, HXT13, PRB1, GLY1,
IES6, UTR2, MNN1, AFG3, ISC1, CHO1, ZRG8, EDC2, ARB1, PHM8, SAH1, ACA1, SPO73, GPP2, THO1, VHR2, MET6, IES5, YER152C, OXA1, YER158C, YFL064C, YFL063W, COS4, EPL1,
BUD27, FRS2, NIC96, GSY1, RPL2A, QCR6, HXK1, TAD1, STR3, RAD54, SUT1, SOH1, MET13, MON1, RPS2, YGL118C, CDC20, HNM1, PYC1, SDS23, OLE1, SCW11, COG7, GSC2, KSS1,
YGR050C, FMP48, ERG25, YGR067C, PIL1, PPT1, YGR126W, YGR130C, FHN1, LSB1, TPO2, CBF2, RPL24B, GPC1, CHO2, PSD2, ATF2, RNR4, PCT1, ADE3, KEL2, PUP2, ENO1, RAD2, TNA1,
SCW4, PXR1, YOR1, BIO2, YHL041W, YHL026C, SNF6, NPR3, OPI1, STE20, MRP4, OSH7, STP2, ERG11, YHR033W, NEL1, FSH1, HTD2, DYS1, PCL5, KSP1, SAM35, HXT1, HXT5, GRE3,
EPT1, YHS7, YAP1801, MPC2, PRP8, ENO2, ROF1, OYE2, YHR214W, IMD2, RPI1, RHO3, XBP1, SGA1, RSM25, RGI2, VHR1, YIL055C, GPP1, SYG1, BCY1, ULP2, VID28, BAR1, PDR11,
TIR3, ATG27, RPL17B, SET2, ERG20, CIS3, INO1, YJL150W, SMT1, IDS2, RPB4, MRS3, YJL119C, PHO86, RNR2, APS2, PTK2, OPI3, HOC1, SOD1, ADO1, IBA57, RSF2, XPT1, MET5,
IML1, RPS4A, HMS2, DAN1, FAS1, CWP2, TPO1, IZH3, SMF3, YLR108C, AHP1, CCW12, YLR112W, HOG1, CKI1, UPS2, YLR171W, YEF3, CQD2, YLR278C, PUT7, MET17, KAP95, YLR349W, NIT3,
LUG1, SEC61, CSR1, VMA6, RPL6B, NUP188, CAC2, RPM2, YML089C, UFO1, HMG1, CYB2, YOX1, YML018C, PSP2, YML009C-A, ERG6, YAP1, GIS4, TRM12, PLB1, ADI1, ANY1, ERG5, SOK2,
SPO20, MRPL3, FAR8, RSF1, MOT3, SDD2, RCO1, ISF1, ADH3, YMR084W, RPL15B, NCW1, EPO1, GID8, GAT2, HSC82, YMR194C-A, ICY1, CUS1, YHM2, COA6, FAA4, YMR253C, GFD1, SAP30,
ATM1, GAS1, YMR316C-A, YMR317W, SNO4, ERR3, MCK1, MRPS18, PCL1, MET2, VPS75, YNL179C, RPS3, NOP13, PSD1, PGA2, LSM7, YNL134C, CPT1, NRK1, LEU4, MET4, AVT4, EOS1, YIP3,
YNL043C, PBI2, ACC1, TIM23, MDY2, ZEO1, INO4, NDJ1, PHM7, ARG1, PSH1, DDR2, MDM38, HTZ1, PLB3, RCL1, YOR008C-A, YOR008W-B, AUS1, HSP10, AHC1, HST3, HMS1, YOR062C, RPL3,
YNG1, CYT1, ECM3, RKI1, RPS7A, NUP1, KTR1, RGS2, CIM1, ATG40, PDR5, ALE1, HEM15, GSP2, YOR186W, MGM1, STE4, WTM1, RPL33B, IRC13, SEC63, TPO4, MOD5, MPD1, YOR289W,
YOR302W, MCH5, YOR314W-A, FAA1, HSH49, YOR342C, TYE7, YOR345C, GDS1, GDH1, AMF1, SAM3, ATG41, FAS2, MF(ALPHA)1, CUP9, OYE3, DAP1, YPL162C, FRK1, SSU1, MOT1, RPS9A, YPL068C, RGL1,
ALD6, SUR1, LCL1, EGD1, PMA2, SKS1, RMI1, VTC3, CTF19, RQC2, CHL1, CMR3, YOP1, GLN1, VMA13, LTP1, RGC1, SNR80, BDH1, ACS1, FLC2, CLN3, SSA1, EFB1, SRO77,
AAR2, TOD6, COR1, ECM13, YBL029C-A, YBL029W, CDS1, RKM3, REG2, NRG2, TIP1, SLM4, ECM33, TEC1, YBR085C-A, CHM7, UBX6, YGL007C-A, LSO2, YIL046W-A, YIR018C-A, DPI8, YKL183C-A, YKL068W-A, EMT5,
YML100W-A, CMC4, YOL166W-A, MCO10, YOR316C-A, SPO24, SNR3, SUP11, SUP5, YNCM0018C, YNCN0006W, YNCP0011C, YNCG0033W, YNCO0005W, YNCN0009W, YNCE0014W, YNCE0005W, YNCO0008W, YNCH0003C, YNCK0011C, NAG1, RUF23

ChIP-exo (direct evidence; Bergenholm 2018, PMID 30073202). Strain CEN.PK 113-5D. Condition: Steady state aerobic chemostat cultivation at 30 .C in nitrogen-limited minimal medium containing vitamins and trace metals and maintained at pH 5.0. Genes bound (162):
EHT1, PAU3, KNH1, TPI1, IPT1, SNF11, INO2, YDR124W, SAC6, SWI5, EKI1, UPC2, TLD1, SSF2, HXT3, PDR15, ITR1, SAM2, RPL12A, UTR2, ANP1, HYP2, UBC8, MNN1, CHO1,
ZRG8, EDC2, SAH1, MET6, IES5, TAD1, MIG2, STR3, SOH1, MET13, YGL118C, CDC20, HNM1, PYC1, SCW11, YGR035C, YGR050C, FMP48, YGR067C, VSB1, TPO2, CBF2, RPL24B, GPC1, CHO2,
PUP2, ENO1, PXR1, YOR1, YHL041W, OCA5, WSC4, TDA3, RPL27A, ARG4, HTD2, KSP1, SAM35, PRP8, RPI1, RHO3, RGI2, VHR1, SYG1, INO1, YJL152W, YJL150W, YAK1, RPB4, MRS3,
MHO1, OPI3, HOC1, SOD1, ADO1, RSF2, RPS4A, HMS2, FAS1, CWP2, YLR108C, AHP1, UPS2, YLR171W, ECM38, HMG1, CYB2, YML009C-A, ERG5, FAR8, RSF1, MOT3, ADH3, YMR084W, HSC82,
YMR193C-A, COA6, FAA4, GAS1, YRF1-6, YNL337W, PCL1, MET2, YNL208W, YNL179C, RPS3, CPT1, NRK1, LEU4, MET4, AVT4, EOS1, YIP3, PBI2, ACC1, TIM23, NDJ1, ARG1, HMS1, MGM1,
STE4, WTM1, RPL33B, IRC13, TPO4, MOD5, MCH5, FAA1, HSH49, TYE7, YOR345C, FAS2, SSU1, OAZ1, CMR3, YOP1, GLN1, TMH18, SNT309, CTR1, YPR195C, NRG2, TIP1, TEC1, YBR085C-A,
TDH1, UBX6, YGL007C-A, SNR11, YIL046W-A, DPI8, YOR032W-A, YOR316C-A, SNR3, SUP5, YNCP0011C, YNCE0005W

ChIP-exo (direct evidence; Bergenholm 2018, PMID 30073202). Strain CEN.PK 113-5D. Condition: Steady state aerobic chemostat cultivation at 30 .C in ethanol-limited minimal medium containing vitamins and trace metals and maintained at pH 5.0. Genes bound (170):
EHT1, PYC2, ADY2, PAU3, RPL35B, RXT3, RPL31A, TPI1, IPT1, SNF11, GIS1, SAC6, CCW22, SWI5, EKI1, UME6, MSS4, ADR1, TLD1, HXT6, ITR1, SEC20, SAM2, MNN1, CHO1,
ZRG8, EDC2, SAH1, MET6, IES5, QCR6, SOH1, MET13, YGL118C, CDC20, HNM1, PYC1, YGR050C, FMP48, YGR067C, PIL1, TPO2, CBF2, CHO2, PSD2, PCT1, ADE3, KEL2, PUP2, ENO1,
PXR1, YOR1, STE20, MRP4, ARG4, PCL5, YHR214W, RPI1, RHO3, XBP1, SGA1, SET2, ERG20, INO1, YJL150W, ANB1, CYC1, NPA3, OPI3, MOG1, HOC1, IME1, SOD1, ADO1, JHD2,
ATP2, RSF2, YJR162C, FAS1, TPO1, GAL2, SUL2, SLS1, PUT1, UPS2, YLR171W, THI7, YLR278C, PUT7, RPS25B, NIT3, LUG1, VMA6, RPL6B, HMG1, CYB2, YML009C-A, ERG5, FAR8, RSF1,
ADH3, YMR084W, GID8, GAT2, NDE1, HSC82, COA6, FAA4, MCK1, MRPS18, YNL179C, RPS3, NOP13, PGA2, LSM7, CPT1, NRK1, LEU4, MET4, EOS1, YIP3, PBI2, ACC1, TIM23, MDY2,
ZEO1, NDJ1, ARG1, DDR2, HTZ1, PLB3, HMS1, WTM1, RPL33B, IRC13, YOR302W, FAA1, TYE7, ATG41, FAS2, CUP9, OYE3, DAP1, SSU1, SUR1, CMR3, GLN1, SRO77, COR1, ECM13,
CDS1, RKM3, REG2, TIP1, SLM4, ECM33, TEC1, YBR085C-A, UBX6, YGL007C-A, LSO2, RRT15, YML100W-A, YOL166W-A, YOR316C-A, SNR3, SUP5, SUP61, YNCL0044W, YNCE0005W

ChIP-exo (direct evidence; Holland 2019, PMID 30976803). Strain CEN.PK 113-5D. Condition: Cells were cultivated in chemostats in anaerobic glucose limited medium with a dilution rate of 0.1 h-1 at 30.C. Samples were collected after steady state was achieved for 48-60 h. Genes bound (411):
CYC8, ADH5, EHT1, RPS6B, RPL21A, PGI1, COS111, PYC2, AAG1, MAL33, PDI1, GLK1, HIS4, GBP2, PGS1, ADY2, ADP1, PGK1, PMP1, RPS14A, ELO2, PWP2, BUD31, HCM1, MSH3,
CDC39, RPL35B, CDC48, HNT1, YDL124W, THI3, MRK1, RPL31A, KNH1, BSC1, GPD1, GAL3, LYS14, TPI1, IPT1, SNF11, INO2, SAC6, SWI5, EKI1, STB3, EBS1, UPC2, ADR1, HTB1,
HTA1, VHS1, YAP6, TLD1, ATP5, BFR2, GIC2, SSF2, HXT7, HXT6, PDR15, RPS18A, YHP1, PPN1, ITR1, LCD1, SAM2, LPP1, GNP1, SMT3, SNA2, HXT13, PRB1, GLY1, IES6,
UTR2, MCM3, PMP2, GTT3, IRC22, MNN1, AFG3, CHO1, YER034W, EDC2, ARB1, PHM8, SAH1, PIC2, THO1, VHR2, VTC1, MET6, IES5, FTR1, YER152C, PET122, OXA1, BUR6, EPL1,
BUD27, GAT1, LOC1, MIC19, GSY1, RPL2A, QCR6, HXK1, TAD1, STR3, RAD54, INO80, ARO2, SCS3, MET13, RPS2, CDC20, HNM1, PYC1, SDS23, OLE1, MIG1, PMA1, COG7, GSC2,
KSS1, SCM4, PIL1, ASK10, PPT1, YGR130C, FHN1, PRE9, GPC1, CHO2, PSD2, ERG1, ATF2, RNR4, YCH1, ADE3, YHB1, KEL2, ENO1, SCW4, YOR1, CBP2, MUP3, SNF6, RIM4,
NPR3, OPI1, STE20, ARG4, PIH1, NEL1, FSH1, HTD2, PCL5, SAM35, HXT5, GRE3, EPT1, YAP1801, MPC2, ENO2, STB5, RPL16A, XBP1, VHR1, RPL34B, SYG1, MET30, ULP2, BAR1,
PDR11, ATG27, RPL17B, ERG20, CIS3, INO1, SNA3, DAS1, IDS2, YAK1, RPB4, MRS3, PHO86, RNR2, MHO1, CYC1, APS2, PTK2, OPI3, MOG1, URA8, SOD1, ADO1, ATP2, IBA57,
XPT1, MET5, HMS2, FAS1, CWP2, URB1, UBI4, TPO1, SOF1, LOT6, POM34, PSR2, IZH3, SMF3, SHM2, MEF1, SUL2, NYV1, YLR108C, AHP1, HOG1, USB1, CKI1, TIS11, RKM5,
ACS2, RNH203, UPS2, PEX13, ADY4, YEF3, CQD2, GSY2, YLR297W, YHC1, EXG1, HRI1, MET17, RPL38, RPS25B, KAP95, NIT3, ILV5, ARC18, ROM2, ELO3, CSR1, DUS3, SFP1, RPL31B,
VPS36, DIF1, CAR2, RPL6B, PHO84, NUP188, CAC2, CUE4, RPM2, UFO1, HMG1, CYB2, YOX1, YML6, RPS17A, YML018C, PSP2, MRPL39, PLB1, ANY1, ERG5, MSS1, MRPL3, FAR8, RSF1,
MOT3, SDD2, RCO1, CTF18, SEC14, ADH3, GAT2, HSC82, ICY1, CLN1, CUS1, YHM2, COA6, GFD1, SAP30, ATM1, GAS1, FET4, MCK1, MRPS18, PCL1, MET2, VPS75, POP1, ADE12,
NOP13, PSD1, PGA2, ALF1, FYV6, KRE33, CPT1, NRK1, MET4, AVT4, EOS1, YIP3, PBI2, ACC1, HOL1, ZEO1, INO4, PKH2, PHM7, MAM3, GPD2, ARG1, PSH1, DDR2, MDM38,
MIM1, HTZ1, RCL1, AUS1, AHC1, HST3, YNG1, CYT1, NRT1, TCB1, YVC1, ECM3, NUP1, KTR1, RGS2, PDR5, ALE1, HEM15, GSP2, STE4, WTM1, RPL33B, SEC63, TPO4, MPD1,
CPA1, MCH5, SFG1, COT1, FAA1, HSH49, YOR342C, TYE7, PUT4, GDS1, GDH1, SAM3, HFI1, ATG41, SSO1, FAS2, FLC1, MF(ALPHA)1, KIP2, SSU1, RPS6A, MOT1, RPS9A, ALD6, EGD1,
VTC3, CTF19, RQC2, CHL1, HAA1, YOP1, VMA13, LTP1, CUR1, ACS1, FLC2, CDC19, SSA1, EFB1, YAT1, SRO77, AAR2, YBL055C, COR1, ECM13, YBL029C-A, YBL028C, CDS1, RKM3, REG2,
NRG2, SLM4, ECM33, TEC1, YBR085C-A, GWT1, TDH1, UBX6, LSO2, CMC4, SPO24

ChIP-exo (direct evidence; Holland 2019, PMID 30976803). Strain CEN.PK 113-5D. Condition: Cells were cultivated in chemostats in ethanol limited medium with a dilution rate of 0.1 h-1 at 30.C. Samples were collected after steady state was achieved for 48-60 h. Genes bound (315):
CYC8, EHT1, RPS6B, RPL21A, MCM7, COS111, PYC2, OM14, HIS4, CIT2, ADY2, ADP1, PGK1, PMP1, RPS14A, PWP2, BUD31, HCM1, RPL35B, CDC48, HNT1, YDL124W, THI3, MRK1, RPL31A,
KNH1, SIT4, BSC1, GAL3, LYS14, TPI1, IPT1, SNF11, INO2, SAC6, SWI5, EKI1, EBS1, UME6, MSS4, ADR1, TLD1, ATP5, BFR2, SSF2, HXT6, ATO3, PDR15, RPS18A, YHP1,
PPN1, RIB3, ITR1, LCD1, SAM2, GNP1, SMT3, HXT13, PRB1, GLY1, IES6, UTR2, MCM3, PMP2, GTT3, AFG3, CHO1, YPT31, FIR1, YER034W, EDC2, SAH1, FCY2, THO1, VHR2,
VTC1, DOT6, MET6, IES5, FTR1, YER152C, PET122, OXA1, BUR6, EPL1, BUD27, GAT1, GSY1, RPL2A, QCR6, PHO4, HXK1, TAD1, STR3, SCS3, MET13, CDC20, HNM1, PYC1, SDS23,
OLE1, GSC2, CHO2, ERG1, YCH1, ADE3, KEL2, ENO1, YOR1, GUT1, SNF6, RIM4, OPI1, STE20, ARG4, FSH1, PCL5, SAM35, HXT5, GRE3, EPT1, YAP1801, MPC2, STB5, RPS4B,
MNL1, RPL16A, XBP1, VHR1, SYG1, MET30, BCY1, ULP2, PDR11, DAL3, MGA2, ERG20, CIS3, INO1, SNA3, MRS3, NCA3, RNR2, CYC1, OPI3, MOG1, SOD1, ADO1, ATP2, IBA57,
FAS1, UBI4, TPO1, POM34, PSR2, IZH3, SMF3, MEF1, SUL2, YLR108C, AHP1, HOG1, USB1, CKI1, UPS2, HMX1, ENT2, ADY4, YEF3, CQD2, GSY2, YLR297W, EXG1, MET17, ATG39,
MRPL15, TMA10, RPS25B, CIS1, KAP95, NIT3, ILV5, ARC18, ROM2, CSR1, DUS3, SFP1, RPL31B, DIF1, CAR2, RPL6B, CUE4, RPM2, UFO1, HMG1, CYB2, YOX1, MRPL39, PLB1, ANY1,
ERG5, FAR8, RSF1, MOT3, ADH3, SPG4, GAT2, NDE1, HSC82, ICY1, CLN1, CUS1, YHM2, COA6, RSN1, GAS1, MCK1, MRPS18, PCL1, VPS75, NOP13, PSD1, PGA2, ALF1, FYV6,
KRE33, CPT1, NRK1, MET4, AVT4, EOS1, YIP3, IDH1, NCE103, HHT2, HHF2, PBI2, ATO2, ACC1, YGK3, RPL25, ZEO1, PHM7, MAM3, GPD2, ARG1, DDR2, MDM38, MIM1, HTZ1,
RCL1, AHC1, HST3, YNG1, CYT1, NRT1, WHI5, NUP1, KTR1, RGS2, IDH2, PDR5, WTM1, RPL33B, YTM1, CPA1, COT1, FAA1, HSH49, YOR342C, TYE7, PUT4, ALD4, GDH1, SAM3,
MDL2, HFI1, ATG41, FAS2, USV1, KIP2, GIP3, ISU1, SSU1, RPS6A, ALD6, EGD1, RQC2, CHL1, EAF3, YME1, CSR2, VMA13, ROX1, CDC19, SSA1, EFB1, YAT1, SRO77, YBL055C,
ECM13, YBL029C-A, ACH1, CDS1, RKM3, REG2, NRG2, BAP2, SLM4, ECM33, TEC1, YBR085C-A, UBX6, CMC4, SPO24

ChIP-exo (direct evidence; Holland 2019, PMID 30976803). Strain CEN.PK 113-5D. Condition: Cells were cultivated in chemostats in nitrogen limited medium with a dilution rate of 0.1 h-1 at 30.C. Samples were collected after steady state was achieved for 48-60 h. Genes bound (163):
CYC8, EHT1, GBP2, PMP1, BUD31, KNH1, LYS14, TPI1, IPT1, SNF11, INO2, SAC6, SWI5, EKI1, UPC2, TLD1, SSF2, HXT7, HXT6, PDR15, ITR1, LCD1, SAM2, PRB1, UTR2,
MCM3, AFG3, CHO1, YER034W, EDC2, SAH1, VHR2, MET6, IES5, SLX8, RPL23B, YER152C, BUR6, GAT1, RPL2A, QCR6, TAD1, STR3, MET13, RPS2, CDC20, HNM1, PYC1, SDS23, SCM4,
GPC1, CHO2, PSD2, YCH1, ADE3, KEL2, ENO1, SCW4, YOR1, OPI1, ARG4, HTD2, SAM35, EPT1, RPS4B, MNL1, XBP1, VHR1, SYG1, MET30, DAL3, MGA2, ERG20, INO1, YAK1,
RPB4, MRS3, OPI3, MOG1, URA8, SOD1, ADO1, HMS2, FAS1, CWP2, TPO1, IZH3, SMF3, YLR108C, AHP1, USB1, CKI1, ACS2, RNH203, UPS2, HMX1, ENT2, YHC1, EXG1, KAP95,
NIT3, RPL31B, RPL6B, RPM2, HMG1, CYB2, YML018C, PSP2, MRPL39, PLB1, ERG5, FAR8, RSF1, MOT3, ADH3, GAT2, HSC82, CLN1, COA6, GAS1, PCL1, PSD1, CPT1, NRK1, MET4,
AVT4, YIP3, PBI2, ACC1, ZEO1, INO4, ARG1, HTZ1, STE4, WTM1, RPL33B, TPO4, SFG1, FAA1, HSH49, GDH1, SAM3, ATG41, FAS2, SSU1, ALD6, EGD1, VTC3, CTF19, ROX1,
CTR1, CUR1, AAR2, ECM13, YBL029C-A, CDS1, RKM3, SLM4, ECM33, YBR085C-A, UBX6, LSO2, CMC4

ChIP-exo (direct evidence; Holland 2019, PMID 30976803). Strain CEN.PK 113-5D. Condition: Cells were cultivated in chemostats in respiratory glucose limited medium with a dilution rate of 0.1 h-1 at 30.C. Samples were collected after steady state was achieved for 48-60 h. Genes bound (381):
CYC8, EHT1, RPS6B, RPL21A, PGI1, MCM7, COS111, PYC2, OM14, HIS4, PGS1, CIT2, ADY2, ADP1, PGK1, PMP1, RPS14A, ELO2, PWP2, BUD31, HCM1, RPL35B, CDC48, HNT1, YDL124W,
THI3, RPL31A, KNH1, SIT4, BSC1, GAL3, RSM10, TPI1, IPT1, SNF11, INO2, SAC6, SWI5, EKI1, EBS1, UME6, MSS4, UPC2, ADR1, VHS1, TLD1, GIC2, SSF2, HXT7, HXT6,
ATO3, PDR15, RPS18A, YHP1, PPN1, ITR1, LCD1, SAM2, GNP1, SMT3, SNA2, HXT13, PRB1, GLY1, IES6, UTR2, MCM3, PMP2, GTT3, AFG3, CHO1, YPT31, FIR1, YER034W, EDC2,
SAH1, THO1, VHR2, DOT6, MET6, IES5, SLX8, RPL23B, COM2, FTR1, YER152C, PET122, OXA1, BUR6, EPL1, BUD27, GAT1, MIC19, GSY1, RPL2A, QCR6, PHO4, HXK1, TAD1, STR3,
RAD54, SCS3, MET13, RPS2, CDC20, HNM1, PYC1, SDS23, OLE1, MIG1, PMA1, GSC2, SCM4, CTT1, MEP1, PPT1, GPC1, CCM1, CHO2, PSD2, ERG1, RNR4, YCH1, ADE3, KEL2,
ENO1, SCW4, YOR1, CBP2, MUP3, GUT1, RIM4, NPR3, OPI1, STE20, ARG4, PIH1, NEL1, FSH1, HTD2, PCL5, SAM35, HXT5, GRE3, EPT1, YAP1801, MPC2, ENO2, STB5, GND1,
RPS4B, MNL1, RPL16A, XBP1, VHR1, RPL34B, SYG1, MET30, BCY1, ULP2, PDR11, ATG27, RPL17B, ERG20, CIS3, INO1, SNA3, YAK1, RPB4, MRS3, PHO86, NCA3, RNR2, MHO1, CYC1,
OPI3, MOG1, SOD1, ADO1, XPT1, HMS2, FAS1, CWP2, UBI4, TPO1, SOF1, POM34, PSR2, IZH3, SMF3, SHM2, MEF1, SUL2, YLR108C, AHP1, HOG1, USB1, CKI1, UPS2, PEX13,
HMX1, ENT2, CQD2, GSY2, YLR297W, YHC1, EXG1, MET17, ATG39, MRPL15, RPL38, TMA10, RPS25B, CIS1, KAP95, NIT3, ILV5, ARC18, ROM2, ELO3, FBP1, CSR1, DUS3, SFP1, RPL31B,
VPS36, DIF1, CAR2, RPL6B, PHO84, CUE4, RPM2, UFO1, HMG1, TEM1, RPS1B, CYB2, YOX1, MRPL39, PLB1, ANY1, ERG5, FAR8, RSF1, MSN2, MOT3, SDD2, RCO1, ADH3, SPG4,
GAT2, NDE1, TIF34, HSC82, ICY1, CLN1, CUS1, YHM2, COA6, SAP30, RSN1, YME2, GAS1, MCK1, MRPS18, PCL1, VPS75, PDR16, CHS1, NOP13, PSD1, PGA2, ALF1, FYV6, KRE33,
CPT1, NRK1, LEU4, MET4, AVT4, RHO2, EOS1, AQR1, POR1, YIP3, IDH1, NCE103, PBI2, ATO2, ACC1, YGK3, RPL25, ZEO1, INO4, PHM7, MAM3, GPD2, ARG1, DDR2, MDM38,
MIM1, HTZ1, AHC1, HST3, YNG1, CYT1, WHI5, ECM3, RGS2, PDR5, STE4, WTM1, RPL33B, SEC63, TPO4, CPA1, MCH5, COT1, FAA1, HSH49, YOR342C, TYE7, PUT4, GDS1, ALD4,
GDH1, HFI1, ATG41, SSO1, FAS2, USV1, FLC1, KIP2, GIP3, ISU1, SSU1, RPS6A, MOT1, RPS9A, ALD6, DIG1, CAM1, EGD1, HST2, RQC2, CHL1, YOP1, CSR2, RGC1, CTR1,
CUR1, ACS1, FLC2, CDC19, SSA1, EFB1, YAT1, SRO77, AAR2, YBL055C, COR1, ECM13, YBL029C-A, ACH1, RRN6, FMT1, CDS1, RKM3, REB1, REG2, NRG2, BAP2, SLM4, ECM33, TEC1,
YBR085C-A, GWT1, UBX6, LSO2, CMC4, SPO24

lacZ - wt vs TF mutant (indirect evidence; Kennedy 1999, PMID 10209263). Strain SH2. Condition: Cells grown in the presence of inositol and choline. Genes negatively regulated (1):
ERG9

lacZ - wt vs TF mutant (indirect evidence; Wagner 1999, PMID 10407264). Strain S288c. Condition: repressor conditions/200 µM inositol + 2 mM choline. Genes positively regulated (1):
OPI1

lacZ - wt vs TF mutant (indirect evidence; Oshiro 2000, PMID 11016943). Strain S288c. Condition: Inositol presence. Genes negatively regulated (1):
DPP1

Northern blot - wt vs TF mutant (indirect evidence; Eiznhamer 2001, PMID 11251853). Strain S288c. Condition: grown at 30ºC in complete synthetic media containing 2% glucose (w/v) supplemented with 10 mM inositol and 1 mM choline. Genes positively regulated (1):
INO2

 (Wenz 2001, PMID 11713312). Strain S288c. Genes regulated, sign not stated (2):
FAS1, FAS2

Microarray analysis - wt vs TF mutant (indirect evidence; Santiago 2003, PMID 12871953). Strain BY4741. Condition: 30.C ; earl-log phase; Minimal medium (1.7% yeast nitrogen base lacking inositol, 5% ammonium sulfate, 2% dextrose, 50 M inositol, and 1 mM choline). Genes positively regulated (4):
GIT1, YEL073C, CRC1, ECM13

Microarray analysis - WT vs TF Deletion (indirect evidence; Santiago 2003, PMID 12871953). Strain BY4741. Condition: Grown overnight in SDI50 (1.7% yeast nitrogen base lacking inositol, 5% ammonium sulfate, 2% dextrose, 50 μM inositol, and 1 mM choline), after which diluted and grown in SDI50 at 30 °C to an absorbance of 0.7 at 600 nm. Transcription factor gene deletion. Genes positively regulated (3):
YDL241W, INO1, OPI3

Systematic name: YOL108C
Product: Ino4p
